MIR335: innate immunity interactions
Curated in InnateDB. Organism: Homo sapiens.

EGR1 interacts with MIR335 (physical association; MIR335 dna). chromatin immunoprecipitation assay, lymphocyte, chronic myeloid leukemia cell line, PMID 20811575